Fcho1 (MGI:MGI:1921265)
Organism: Mus musculus
Type: Gene Ontology causal activity model

Annotated activities:
- Fcho1 has AP-2 adaptor complex binding [sequence orthology: GO_REF:0000008]
Other statements:
- Fcho1 (located in clathrin-coated pit) [sequence orthology: GO_REF:0000008]